PAPSS2
Organism: Homo sapiens
Identifier: O95340
Protein name: Bifunctional 3'-phosphoadenosine 5'-phosphosulfate synthase 2

Regulation collected from pathway and interaction resources:
SP2 (Transcription factor Sp2) induces transcription of PAPSS2 [ExTRI, TRRUST, DoRothEA confidence D; PMID 11931653]

Intercellular roles and location: intracellular